Candidate Homo sapiens genes, from OCR of the figure and alias matching: CENPB, CCR3, HBEGF, EGFR, SRC
Candidate Mus musculus genes, from OCR of the figure and alias matching: Ccr3, Hbegf, Egfr, Src, Apk

Caption: ACAs and CENP-B: CENP-B bound to CCR3. Then, the cross-talk between CCR3 and EGFR, which was mediated by the MMPs-dependent processing of pro HB-EGF, activated MAPK pathway, and production of proinflammatory cytokines such as IL-8, and promoted the migration of contractile-type PASMCs, further leading to vascular self-repair. ATAs from patients with SSc, when combined with CCR3-binding CENP-B, abolished the abovementioned pathway and inhibited the vascular self-repair. EGFR, epidermal growth factor receptor; MMP, matrix metalloproteinase; HB-EGF, heparin-binding EGF-like growth factor; MAPK, mitogen activated protein kinase.
Paper: Classical Disease-Specific Autoantibodies in Systemic Sclerosis: Clinical Features, Gene Susceptibility, and Disease Stratification. Changyi Yang, et al. Front Med (Lausanne). 2020;7:587773. PMC7710911, F2
Pathway figure: ACAs and CENP-B: CENP-B bound to CCR3
